ZBTB12 (zinc finger and BTB domain containing 12)
Homo sapiens, CollecTRI

Content: signed transcription factor to target gene interactions collected from curated and text-mined resources

Targets with no sign in the literature, counted as activated by default (2):
- SPMAP2 (sperm microtubule associated protein 2): ExTRI; PMID 10421838
- FN1 (fibronectin 1): ExTRI; PMID 10421838, 7565693, 9671487
